Transferrin[Fe(III)]2 (cpd12267) in ModelSEED biochemistry

KEGG C03179; BiGG tfenfe3

Formed in:
- NAD + Transferrin[Fe(II)]2 <=> NADH + H+ + Transferrin[Fe(III)]2 (rxn06598, EC 1.16.1.2)
- Fe+3 + Apoferritin <=> Transferrin[Fe(III)]2 (rxn35375)
Consumed in:
- Transferrin[Fe(III)]2 <=> Fe + Apoferritin (rxn06605)
- Transferrin[Fe(III)]2 <=> 2 Fe+3 + Apotransferrin (rxn39447)